Organism: Xenopus laevis
Source: UbiBrowser, known E3 ligase substrates

Substrates (1):
- DSH: PMID 16547521

E3 family: Other
E3 ubiquitin ligase: klhl12 (kelch like family member 12 L homeolog)
